Caption: Genome-wide overview of pathway enrichment analysis Enriched pathways are highlighted in yellow. Out of the 27 shown hierarchical clusters, 16 clusters had enriched pathways. Immune system, signal transduction, programmed cell death, developmental biology, gene expression, disease and extracellular matrix organization pathways cluster were the most enriched with numerous pathways.
Paper: A comprehensive p75 neurotrophin receptor gene network and pathway analyses identifying new target genes. Antti Sajanti, et al. Sci Rep. 2020;10:14984. PMC7486379, F2
Pathway figure: Genome-wide overview of pathway enrichment analysis Enriched pathways are highlighted in yellow
